Polypeptide chain elongation in Zea mays (Maize)

Class: Protein biosynthesis

Member: Elongation factor Ts, mitochondrial, gene EFTS, UniProt B4FHF0
  Location: Mitochondrion matrix
  Function: Associates with the EF-Tu.GDP complex and induces the exchange of GDP to GTP. It remains bound to the aminoacyl-tRNA.EF-Tu.GTP complex up to the GTP hydrolysis stage on the ribosome. Participates in mitochondrial translation.
  Evidence for the pathway: by similarity
